Organism: Candida albicans (Yeast)

Sub-pathway: acetaldehyde and glycine from L-threonine
Step 1 of 1: Low-specificity L-threonine aldolase, gene GLY1, UniProt O13427, EC 4.1.2.48
  L-threonine = acetaldehyde + glycine [RHEA:19625]
  L-allo-threonine = acetaldehyde + glycine [RHEA:26209]
  Cofactors: pyridoxal 5'-phosphate

Pathway: L-threonine degradation via aldolase pathway (amino-acid degradation) in Candida albicans (Yeast).
